Pathway figure: The Cannabinoid System in the Basal Ganglia in Parkinson’s Disease
Paper: Roles of the Cannabinoid System in the Basal Ganglia in Parkinson’s Disease. Mengya Wang, et al. Front Cell Neurosci. 2022;16:832854. PMC8900732, F1
Possible Homo sapiens genes, matched automatically to the figure's text: GPI, GPR55, TRPV1

Caption: Basal ganglia signaling pathways and associated receptor localization. (A) Signals from the cerebral cortex affect the output nuclei (GPi and SNpr) via direct or indirect pathways via the basal ganglia input nuclei (CPU), which in turn regulate thalamic motor function. In Parkinson’s disease (PD), the loss of dopaminergic neurons leads to enhanced activity in the indirect pathway and diminished activity in the direct pathway, with more output of the inhibitory neurotransmitter gamma-aminobutyric acid (GABA) from the GPi and SNpr, which depresses the motor thalamus, leading to the development of PD. Some receptors present in the basal ganglia play an important role in the regulation of signaling. CB1 receptors are mainly found in GABAergic and glutamatergic neurons. GPR55 is present in the nuclei of GPe, CPU, STN, and SNpr. CB2 receptors and TRPV-1 are mainly present in dopaminergic neurons originating from the SNpc. (B) Three major pathways of basal ganglia signaling.
